Pathway figure: Compartmentalized Proteomic Profiling Outlines the Crucial Role of the Classical Secretory Pathway during Recombinant Protein Production in Chinese Hamster Ovary Cells
Paper: Compartmentalized Proteomic Profiling Outlines the Crucial Role of the Classical Secretory Pathway during Recombinant Protein Production in Chinese Hamster Ovary Cells. Saumel Pérez-Rodriguez, et al. ACS Omega. 2021 May 18;6(19):12439-12458. PMC8154153, F6
Automatic matches of the figure's words to Homo sapiens gene names (unchecked): SRP72, STX17, TMF1, SCFD1, ARF3, COPG1, PACS1, RAB32, PDCOS, ZFPL1, DDHD2
Automatic matches of the figure's words to Mus musculus gene names (unchecked): Srp72, Stx17, Tmf1, Scfd1, Arf3, Copg1, tm, Pacs1, Rab32, Zfpl1, Ddhd2

Caption: Affected targets involved in protein synthesis, translocation into ER lumen, and vesicle-mediated traffic throughout the secretory pathway. Upregulated (red) and downregulated (green) targets were shown. Arrows indicated the direction of the transport. PM: plasma membrane, ER: endoplasmic reticulum, TM: transmembrane, mAb: monoclonal antibody, ERES: ER exit sites, and ERGIC: ER–Golgi intermediate compartment.
